TCP11L1: innate immunity interactions
Curated in InnateDB. Organism: Homo sapiens.

APP interacts with TCP11L1 (physical association). protein array, PMID 21832049
IKBKG interacts with TCP11L1 (physical association). protein array, PMID 20098747